MNXR166565: formate dehydrogenase-N

Reaction: a menaquinone (MNXM1088960) + formate (MNXM39) = a menaquinol (MNXM1088961) + CO2 (MNXM13)
Not balanced or not checked.
EC numbers: 1.17.5.3 (formate dehydrogenase-N)

The same reaction in each source database:
- Rhea 29063: a menaquinone + formate + H(+) = a menaquinol + CO2
